Folate Metabolism in Blattabacterium cuenoti
Subsystem of González-Domenech2012_MetabolicNetwork_iCG230 (BioModels MODEL1110130001), a genome-scale metabolic model of Blattabacterium cuenoti. It holds 5 reactions and 6 genes.

- Glycolaldehyde_C2H4O2 + H2O_H2O + Nicotinamide adenine dinucleotide_C21H26N7O14P2 -> Glycolate_C2H3O3 + 2 H+_H + Nicotinamide adenine dinucleotide - reduced_C21H27N7O14P2 in the cytosol. Glycolaldehyde dehydrogenase (EC 1.2.1.21), no gene assigned.
- 5,10-Methylenetetrahydrofolate + Nicotinamide adenine dinucleotide phosphate_C21H25N7O17P3 <-> H+_H + 5,10-Methenyltetrahydrofolate + Nicotinamide adenine dinucleotide phosphate - reduced_C21H26N7O17P3 in the cytosol. methylenetetrahydrofolate dehydrogenase (NADP) (EC 1.5.1.5), encoded by BPLAN_198. PMID 19880743.
- H+_H + 5,10-Methylenetetrahydrofolate + Nicotinamide adenine dinucleotide - reduced_C21H27N7O14P2 <-> 5-Methyltetrahydrofolate + Nicotinamide adenine dinucleotide_C21H26N7O14P2 in the cytosol. _5,10-methylenetetrahydrofolate reductase (NADH) (EC 1.5.1.20), encoded by BPLAN_195. PMID 19880743.
- H2O_H2O + 5,10-Methenyltetrahydrofolate <-> 10-Formyltetrahydrofolate in the cytosol. methenyltetrahydrofolate cyclohydrolase (EC 3.5.4.9), encoded by BPLAN_198. PMID 19880743.
- Glycine_C2H5NO2 + Nicotinamide adenine dinucleotide_C21H26N7O14P2 + 5,6,7,8-Tetrahydrofolate -> CO2_CO2 + 5,10-Methylenetetrahydrofolate + Nicotinamide adenine dinucleotide - reduced_C21H27N7O14P2 + Ammonium_H4N in the cytosol. Glycine Cleavage System (EC 1.4.4.2, 1.8.1.4, 2.1.2.10), encoded by (BPLAN_486) and (BPLAN_025) and (BPLAN_447) and (BPLAN_223). PMID 19880743.